Ortholog: microRNA 135
KEGG ortholog K17144
Symbol: MIR135

[Pathways]
* MicroRNAs in cancer (map05206)

[Functional classification]
* KEGG Orthology (KO) > Brite Hierarchies > Protein families: signaling and cellular processes > Exosome
* KEGG Orthology (KO) > Brite Hierarchies > RNA family > Non-coding RNAs
* Exosome > Exosomal RNA > Exosomal RNA of ovarian cancer cells
* Non-coding RNAs > Other eukaryotic RNA > Micro RNA

[Genes in model organisms]
* Homo sapiens (human): MIR135A1, MIR135A2, MIR135B
* Mus musculus (house mouse): Mir135a-1, Mir135b, Mir135a-2
* Rattus norvegicus (rat): Mir135b, Mir135a2
* Danio rerio (zebrafish): mir135c-1, mir135c-2, mir135b, dre-mir-135a

[References]
* Matsuyama H et al. miR-135b mediates NPM-ALK-driven oncogenicity and renders IL-17-producing immunophenotype to anaplastic large cell lymphoma. Blood 118:6881-92 (2011) PMID:22042699
